Cell cycle map: CYCLIND module
Atlas of Cancer Signalling Network. Organism: Homo sapiens.

CYCLIN D module The p21CIP1 and p27KIP1 direct the accumulation of the Cyc complexes in the nucleus (PMID:10385618). They activated CycD1/CDK4,6 and inhibit CycE1/CDK2 and CycA2/CDK2. When associated with CycD1/CDK4,6, sequestration of the p21CIP1 and p27KIP1 to cytoplasm occurs, preventing the association of the inhibitors with CycE1/CDK2 and CycA2/CDK2 too early during the cycle. In late G1, the kinase GSK3 phosphorylates cyclin D1 at Thr-286 (PMID:12459251). The phosphorylated complex moves to the cytoplasm where it dissociates and the cyclin gets degraded (PMID:9736735). The complexes CycD1/CDK4 and CycD1/CDK6 act as sensors of growth factors. When activated, they precipitate the cells into S phase by further phosphorylating RB (PMID:9425340; PMID:7736585).

Reactions and influences:
1. CDK4 [Cytosol] + p15INK4b [Cytosol] => CDK4/CDKN2B (CDK4:p15INK4b) [Cytosol] (association; PMID 8078588, 8741839, 8001816, 8259215)
2. CDK6 [Cytosol] + p15INK4b [Cytosol] => CDK6/CDKN2B (CDK6:p15INK4b) [Cytosol] (association; PMID 8078588, 8741839, 8001816, 8259215)
3. cyclin D1:CDK4 [nucleus] => cyclin D1 {phosphorylated at Thr286}:CDK4 [nucleus] (catalysed by GSK3B [nucleus]; PMID 12459251, 10385618, 16732330)
4. cyclin D1 {phosphorylated at Thr286}:CDK4 [nucleus] => cyclin D1 {phosphorylated at Thr286}:CDK4 [Cytosol] (transport; T286 phosphorylation promote association of cyclin D1 with its nuclear exporter CRM1, leading to cytoplasmic translocation of cylcin D1; PMID 12459251, 10385618, 12851486)
5. cyclin D1 {phosphorylated at Thr286}:CDK4 [Cytosol] => CDK4 [Cytosol] + cyclin D1 {phosphorylated at Thr286} [Cytosol] (dissociation)
6. cyclin D1 {phosphorylated at Thr286} [Cytosol] => (degraded) (degradation of cyclin D via the ubiquitin-proteasome system; PMID 9736735)
7. cyclin D1 [Cytosol] + CDK4 [Cytosol] => cyclin D1:CDK4 [Cytosol] (association; PMID 10385618, 10498883, 9106657)
8. p16INK4a [Cytosol] + CDK4 [Cytosol] => CDK4/p16INK4a (p16INK4a:CDK4) [Cytosol] (association; inhibited by SERTAD1 [Cytosol]; PMID 8078588, 8741839, 8001816, 8259215)
9. GSK3B [nucleus] => GSK3B {phosphorylated} [nucleus] (catalysed by AKT1 [nucleus]; PMID 10385618, 12459251)
10. CDK6/cyclin D1 (CDK6:cyclin D1) [nucleus] => CDK6/cyclin D1 (CDK6:cyclin D1 {phosphorylated at Thr286}) [nucleus] (catalysed by GSK3B [nucleus]; PMID 12459251, 10385618, 16732330)
11. cyclin E1:CDK2 {phosphorylated at Thr160} [nucleus] => cyclin E1 {phosphorylated at Thr380}:CDK2 {phosphorylated at Thr160} [nucleus] (catalysed by GSK3B [nucleus]; Cyclin E phosphorylation by CDK2 at Thr-380. Autophosphorylation of the complex cyclinE/CDK2 at Thr-380 and Thr-62. Phosphorylation at Thr-380 also by GSK-3B. Two other sites of regulation: Ser-372 et Ser-384; PMID 8861947, 16131838)
12. CDK6/cyclin D1 (CDK6:cyclin D1 {phosphorylated at Thr286}) [nucleus] => CDK6/cyclin D1 (CDK6:cyclin D1 {phosphorylated at Thr286}) [Cytosol] (transport; T286 phosphorylation promote association of cyclin D1 with its nuclear exporter CRM1, leading to cytoplasmic translocation of cylcin D1; PMID 12459251, 10385618, 12851486)
13. CDK6/cyclin D1 (CDK6:cyclin D1 {phosphorylated at Thr286}) [Cytosol] => CDK6 [Cytosol] + cyclin D1 {phosphorylated at Thr286} [Cytosol] (dissociation)
14. CDK6 [Cytosol] + cyclin D1 [Cytosol] => CDK6/cyclin D1 (CDK6:cyclin D1) [Cytosol] (association; PMID 9106657)
15. CDK6 [Cytosol] + p16INK4a [Cytosol] => CDK6/p16INK4a (CDK6:p16INK4a) [Cytosol] (association; sequestration of CDK6 to prevent its association with Cyclins D and RB phosphorylation; PMID 11960696, 8078588, 8741839, 8001816, 8259215)
16. CDK4 [Cytosol] + p16INK4a [Cytosol] => CDK4/p16INK4a (p16INK4a:CDK4) [Cytosol] (association; inhibited by SERTAD1 [Cytosol]; sequestration of CDK4 to prevent its association with Cyclins D and RB phosphorylation.; PMID 11960696, 8078588, 8741839, 8001816, 8259215)
17. CDK4 [Cytosol] + CDC37 [Cytosol] => CDC37:CDK4 [Cytosol] (association; PMID 10385618, 10498883)
18. 2xHSP90 [Cytosol] + CDC37:CDK4 [Cytosol] => CDC37/HSP90/CDK4 (CDC37:2xHSP90:CDK4) [Cytosol] (association; PMID 10385618, 10498883)
19. CDC37/HSP90/CDK4 (CDC37:2xHSP90:CDK4) [Cytosol] => CDK4 [Cytosol] + CDC37/HSP90 (CDC37:2xHSP90) [Cytosol] (dissociation; PMID 10385618, 10498883)
20. HSP90 [Cytosol] => 2xHSP90 [Cytosol]

Genes: CCNE1, CCNE2, CDK2, CDK6, CDKN2A, CDK4, CDKN2B, CCND1, CCND2, CCND3, CDC37, HSP90AA1, SERTAD1, GSK3B, AKT1